Text mining of the figure suggests these Homo sapiens genes: HGF, TGFA, EGF, PDGFB

Caption: Intercellular signaling among tumor cells, stroma cells, pericytes, and endothelial cells: cellular players in the tumor/microvascular microenvironment. VEGF is antiapoptotic for endothelial cells via several pathways, including induction of expression of the antiapoptotic proteins Bcl-2 and A1, activation of the phosphoinositide 3-kinase/Akt signaling pathway, stimulation of nitrous oxide and prostacyclin, and increasing focal adhesion kinase tyrosine phosphorylation []. The activity of VEGF receptors is primarily regulated by the availability of their respective ligands. Ligand expression levels depend on many factors, such as hypoxia, environmental stress, and glucose deficiency. VEGF-A is the most important factor whose expression is upregulated under hypoxic conditions. Hypoxia allows the stabilization of hypoxia-inducible factors that bind to specific promoter elements that are present in the promoter region of VEGF-A [].Abbreviations: EGF, endothelial growth factor; HGF, hepatocytic growth factor; PDGF, platelet-derived growth factor; TGF, transforming growth factor; VEGF, vascular endothelial growth factor.
Paper: Bevacizumab Treatment for Advanced Breast Cancer. Ricardo H. Alvarez, et al. Oncologist. 2011 Dec;16(12):1684-1697. PMC3248767, F2
Pathway figure: Bevacizumab Treatment for Advanced Breast Cancer
